perfluorodecanoic acid
Pusa sibirica, Comparative Toxicogenomics Database, MeSH C036567

Perfluorodecanoic acid results in increased activity of protein:
- PPARA (PMID 18504957)
